Organism: Homo sapiens

Receptors in cell-cell communication lists:
PLG (Plasminogen): listed by LRdb; PMID 15936756

Ligand: MTf